Nav1.8
Class: voltage-gated ion channel
Family: Voltage-gated sodium channels (NaV)
Genes: human SCN10A; mouse Scn10a; rat Scn10a

Ligands:
- Approved drug: suzetrigine (allosteric modulator, binding; pKd 7.2; human; PMID 39775738)
- Approved drug: suzetrigine (allosteric modulator, inhibition; pIC50 8.0; human)
- Approved drug: cannabidiol (channel blocker; pIC50 5.7; mouse; PMID 39835903)
- Approved drug: lacosamide (channel blocker, antagonist; pIC50 4.8; rat; PMID 18378801)
- Approved drug: lidocaine (channel blocker, pore blocker; pIC50 4.0; rat; PMID 1514825)
- Approved drug: suzetrigine (channel blocker, family selective; pIC50 9.6; human; PMID 39322410, 40136042)
- batrachotoxin (activator; human; PMID 15527793)
- veratridine (activator; rat; PMID 17962978)
- A-803467 (channel blocker; pIC50 8.1; rat; PMID 17483457)
- A-887826 (channel blocker, family selective; pIC50 8.0; human; PMID 40136042, 20566409)
- ABBV-318 (channel blocker, inhibition; pIC50 5.4; human; PMID 35436748)
- ANP-230 (channel blocker; pIC50 4.9; human; AT resting state; PMID 38776832)
- LTGO-33 (channel blocker, family selective; pIC50 7.5-7.6; human; PMID 38195157, 40136042)
- PF-01247324 (channel blocker, pore blocker, family selective; pIC50 6.7; human; PMID 25625641)
- VX-150 (channel blocker, family selective; pIC50 7.8; human; PMID 39322410)
- cannabigerol (channel blocker; pIC50 5.3; human; PMID 39835903)
- cannabinol (channel blocker; pIC50 4.8; mouse; PMID 39835903)
- tetrodotoxin (channel blocker, pore blocker, family selective; pIC50 4.2; rat; PMID 8538791)
- AM-6120 (inhibitor, inhibition; pIC50 6.0; human; PMID 30346167)
- PF-04885614 (inhibitor, inhibition, selective; pIC50 7.3; human)
- funapide (inhibitor, inhibition; pIC50 5.3; human; PMID 31012583)